Organism: Shewanella woodyi ATCC 51908
Source: RegPrecise 3
Regulator type: RNA regulatory element
Size: 6 genes in 1 operons
Method: comparative genomics reconstruction; positions are relative to the first gene's start codon

Regulated operons:
Operon trpE-trpG-trpD-trpC-trpB-trpA
  Element: TCAATTGGTGGTGGC... at -179 (score 49.4)
  trpE (Swoo_2912): Anthranilate synthase, aminase component (EC 4.1.3.27) # TrpAa
  trpG (Swoo_2913): Anthranilate synthase, amidotransferase component (EC 4.1.3.27) # TrpAb
  trpD (Swoo_2914): Anthranilate phosphoribosyltransferase (EC 2.4.2.18)
  trpC (Swoo_2915): Indole-3-glycerol phosphate synthase (EC 4.1.1.48) / Phosphoribosylanthranilate isomerase (EC 5.3.1.24)
  trpB (Swoo_2916): Tryptophan synthase beta chain (EC 4.2.1.20)
  trpA (Swoo_2917): Tryptophan synthase alpha chain (EC 4.2.1.20)

Regulon: Trp_leader regulon
Biological process: Tryptophan biosynthesis
Regulator family: RF00513
Regulog: Trp_leader - Shewanellaceae
